MNXR203271: reaction in the MetaNetX namespace

Reaction: S-adenosyl-L-homocysteine (MNXM1102167) + N-methyl-3-methoxytyramine (MNXM1411833) + H(+) (MNXM1) = S-adenosyl-L-methionine (MNXM1363767) + 3-methoxytyramine (MNXM3848)
Mass and charge balanced.
Compounds:
- S-adenosyl-L-homocysteine (MNXM1102167; chebi:57856), C14H20N6O5S, charge 0, SMILES NC1=NC=NC2=C1N=CN2[C@@H]1O[C@H](CSCC[C@H]([NH3+])C(=O)[O-])[C@@H](O)[C@H]1O
- N-methyl-3-methoxytyramine (MNXM1411833; chebi:231773), C10H16NO2, charge 1, SMILES C[NH2+]CCC1=CC=C(O)C(OC)=C1
- H(+) (MNXM1; mnx:PROTON), H, charge 1, SMILES [H+]
- S-adenosyl-L-methionine (MNXM1363767; chebi:59789), C15H23N6O5S, charge 1, SMILES C[S+](CC[C@H]([NH3+])C(=O)[O-])C[C@H]1O[C@@H](N2C=NC3=C2N=CN=C3N)[C@H](O)[C@@H]1O
- 3-methoxytyramine (MNXM3848; chebi:192089), C9H14NO2, charge 1, SMILES COC1=CC(CC[NH3+])=CC=C1O

The same reaction in each source database:
- Rhea 81003: 3-methoxytyramine + S-adenosyl-L-methionine = N-methyl-3-methoxytyramine + S-adenosyl-L-homocysteine + H(+)
